TNKS and RNF146 inhibit SH3BP2 signal transduction (Human).
GO-CAM causal activity model. Organism: Homo sapiens.
Gene products: RNF146, SH3BP2, TNKS2

Steps, upstream to downstream:
1. NAD+ poly-ADP-ribosyltransferase activity, enabled by TNKS2 [PMID 22153076]
   input: SH3BP2 [PMID 22153076]
   part of: negative regulation of signal transduction [PMID 22153076]
   provides input for step 2 (RNF146 ubiquitin protein ligase activity) [PMID 22153076]
2. ubiquitin protein ligase activity, enabled by RNF146 [PMID 22153076]
   input: SH3BP2 [PMID 22153076]
   part of: proteasome-mediated ubiquitin-dependent protein catabolic process (part of negative regulation of signal transduction) [PMID 22153076]
   directly negatively regulates (-) step 3 (SH3BP2 signaling adaptor activity) [PMID 22153076]
3. signaling adaptor activity, enabled by SH3BP2 [GO_REF:0000024]
   part of: signal transduction [GO_REF:0000024]